Protein: ASXL2 (ASXL transcriptional regulator 2)
Species: Homo sapiens
Database: PhosphoSitePlus regulatory sites
Protein type: DNA-binding
UniProt: Q76L83

Modified sites with a known effect (2):
- R639 dimethylation: HPSQVSPrARFPVSI | process: cell differentiation, inhibited; apoptosis, inhibited; transcription, inhibited | protein binding: MLL3 (disrupted) | other binding: DNA (disrupted) | note: CARM1 inhibition up-regulates apoptosis and differentiation related genes | PMID 36197977
- R641 dimethylation: SQVSPRArFPVSITS | process: cell differentiation, inhibited; apoptosis, inhibited; transcription, inhibited | protein binding: MLL3 (disrupted) | other binding: DNA (disrupted) | note: CARM1 inhibition up-regulates apoptosis and differentiation related genes | PMID 36197977
